Lynx1 (MGI:MGI:1345180)
GO-CAM causal activity model. Organism: Mus musculus.

Annotated activities:
- Lynx1 has acetylcholine receptor inhibitor activity [PMID 11906696]
- Lynx1 has ion channel inhibitor activity [PMID 11906696]
- Lynx1 acts causally upstream of or within synaptic transmission, cholinergic [PMID 19246390]
- Lynx1 has protein binding; input Chrna7 [PMID 11906696]
- Lynx1 has protein binding; input Chrna4 [PMID 11906696]
Other statements:
- Lynx1 (located in membrane) [PMID 11906696]
- Lynx1 (located in plasma membrane (part of amygdala; part of CNS neuron (sensu Vertebrata))) [PMID 11906696]
- Lynx1 (located in plasma membrane (part of cerebral cortex; part of pyramidal neuron)) [PMID 11906696]